# ZSCAN26
Organism: Homo sapiens
Identifier: Q16670
Protein name: Zinc finger and SCAN domain-containing protein 26

Regulation collected from pathway and interaction resources:
AR (Androgen receptor) regulates transcription of ZSCAN26 [HTRIdb; PMID 20610535]

Intercellular roles and location: intracellular